Organism: Geobacter lovleyi SZ
Source: RegPrecise 3
Regulator type: Transcription factor
Regulation mode: activator (repressor)
Size: 4 genes in 3 operons
Method: comparative genomics reconstruction; positions are relative to the first gene's start codon

Regulated operons:
Operon glnB-glnA
  Site: TGCCTAATTTGTGTGCT at -154 (score 4.3)
  glnB (Glov_1879): Nitrogen regulatory protein P-II
  glnA (Glov_1880): Glutamine synthetase type I (EC 6.3.1.2)
Operon gdhA
  Sites: TGTCTGCTTTTTGTGCA at -136 (score 4.3); TGTATATTTAATATGCA at -103 (score 4.7); TGACTTAATATTAGGCA at -84 (score 4.2)
  gdhA (Glov_0573): NADP-specific glutamate dehydrogenase (EC 1.4.1.4)
Operon Gmet_0693
  Sites: TGCAAGATAGTTGGGCA at -268 (score 4.1); TGCTGAATAAATGGTCA at -213 (score 4.1)
  Gmet_0693 (Glov_3332): Conserved hypothetical protein

Regulon: NtrC regulon
Biological process: Nitrogen assimilation
Effector: Phosphorylated NtrB, signal histidine kinase
Regulator family: Fis
Regulator locus tag: Glov_2786
Regulog: NtrC - Desulfuromonadales
